EC 3.1.3.11: fructose-bisphosphatase (BRENDA) (part 1 of 17)
KEGG pathways: Biosynthesis of secondary metabolites; Carbon fixation in photosynthetic organisms; Fructose and mannose metabolism; Glycolysis / Gluconeogenesis; Inositol phosphate metabolism; Methane metabolism; Microbial metabolism in diverse environments; Pentose phosphate pathway; Streptomycin biosynthesis
MetaCyc pathways: Calvin-Benson-Bassham cycle; formaldehyde assimilation III (dihydroxyacetone cycle); gluconeogenesis I; gluconeogenesis III; glucose and glucose-1-phosphate degradation; glycolysis I (from glucose 6-phosphate); glycolysis II (from fructose 6-phosphate); myo-inositol biosynthesis; phytate degradation I; sucrose biosynthesis I (from photosynthesis)
BRENDA pathways: glycolysis; myo-inositol biosynthesis; pentose phosphate pathway; photosynthesis

Protein in Homo sapiens: studied in [Dzugaj 1980, Iversen 1997, Skalecki 1995, Adams 1990, Koekemoer 1994, Zhu 2001, Zhang 2000, Wright 2001, Rakus 2000, Gizak 2001, Gizak 2003, von Geldern 2006, Yanez 2005, Cazalis 2004, Lai 2006, Sybirna 2006, van Poelje 2007, Lamont 2006, Dang 2007, Mutyala 2007, Gizak 2008, Visinoni 2008, Bigl 2008, Kepka 2008, Kebede 2008]; studied in [Dang 2008, Gizak 2009, Hebeisen 2011, Dang 2010, Dang 2011, Bie 2014, Liao 2014, Li 2014, Rakus 2013, Han 2016]; FBP1 (P09467) [Skalecki 1999, Erion 2007, Tsukada 2009, Visinoni 2012, Ruf 2016, Topaz 2019a, Bie 2015]; cancer patients enrolled in phase I clinical trial of calcitriol and carboplatin [Muindi 2006]; FBP1 (P09467) (liver and muscle isoforms) [Rakus 2005a]; FBP2 (O00757) (isoform FBP2) [Pirog 2014, Shi 2013]; FBP2 (O00757) [Barciszewski 2016]; FBP2 (O00757), FBP1 (P09467) [Li 2016]
Natural substrates and products in Homo sapiens: D-fructose 1,6-diphosphate + H2O -> ? (the alkaline isoenzyme may have an important role in vivo in the regulation and control of glycolysis and glyconeogenesis) [Adams 1990]; D-fructose 1,6-bisphosphate + H2O -> D-fructose 6-phosphate + phosphate (enzyme is usually regarded as a regulatory enzyme of gluconeogenesis) [Zhu 2001, Wright 2001, Gizak 2001, Gizak 2003]; enzyme together with phosphofructokinase plays a crucial role in metabolism of pancreatic islet cells [Yanez 2005]; D-fructose 1,6-bisphosphate + H2O -> D-fructose 6-phosphate + phosphate [Ruf 2016, Barciszewski 2016, Li 2016, Topaz 2019a, Bie 2015, Han 2016]
Substrates and products in Homo sapiens: D-fructose 1,6-diphosphate + H2O -> D-fructose 6-phosphate + phosphate [Dzugaj 1980, Skalecki 1999, Iversen 1997, Skalecki 1995, Adams 1990, Koekemoer 1994]; D-fructose 1,6-bisphosphate + H2O -> D-fructose 6-phosphate + phosphate [Zhu 2001, Wright 2001, Gizak 2001, Gizak 2003, Rakus 2005a, Gizak 2008, Rakus 2013]; the FBP active site works by stabilizing the FBPase, and the allosteric site impairs the activity of FBPase through its binding of a nonsubstrate molecule. Competitive inhibition of AMP, fructose 1,6-bisphosphate, or fructose 6-phosphate binding to FBPase with fluorescent AMP analogue, 2',3'-O-(2,4,6-trinitrophenyl)adenosine 5'-monophosphate (TNP-AMP)-binding FBPase [Han 2016]
Metals and ions in Homo sapiens: Mg2+ (required) [Skalecki 1995, Barciszewski 2016, Bie 2015]; K+ (at 5 mM Mg2+, increasing K+ up to 140 mM are progressively inhibitory for neutral and alkaline isoenzyme from liver, muscle neutral isoenzyme is activated, 10% at 5 mM Mg2+ but inhibited at 1 mM Mg2+) [Adams 1990]; Mg2+ [Koekemoer 1994, Gizak 2008]; Mg2+ (wild-type muscle enzyme, Hill coefficient 1.89, wild-type liver enzyme, hill coefficient 1.83) [Rakus 2005a]; Mg2+ (activates) [Gizak 2008, Han 2016]; Mg2+ (activates, required for activity) [Topaz 2019a]; Mn2+ (activates) [Topaz 2019a, Han 2016]; Mg2+ (Mg2+ or Mn2+ is required for activity) [Han 2016]; Mn2+ (Mg2+ or Mn2+ is required for activity) [Han 2016]
Activators (+) in Homo sapiens: citrate (activates) [Adams 1990]; EDTA (activation) [Adams 1990]; His (activation) [Adams 1990]; NH4+ (0.01-0.02 mM, slight activation of neutral and alkaline isoenzyme, progressive inhibition at increasing concentration) [Adams 1990]; AMP (20% activation at 0.001-0.002 mM of AMP at alkaline pH, KM value of 0.00018 mM at pH 7.5, 30°C, recombinant enzyme) [Zhang 2000]; K+ [Zhang 2000]
Inhibitors (-) in Homo sapiens: AMP (lung enzyme is significantly less inhibited than the muscle enzyme) [Skalecki 1999]; fructose 2,6-diphosphate (lung enzyme is slightly more sensitive to inhibition than the liver enzyme. Synergistic effect of AMP and fructose 2,6-diphosphate on lung and liver enzyme) [Skalecki 1999]; AMP (muscle enzyme is more strongly inhibited than the liver isoenzyme) [Skalecki 1995]; fructose 1,6-diphosphate [Skalecki 1995]; fructose 2,6-diphosphate [Skalecki 1995]; K+ (at 5 mM Mg2+, increasing K+ up to 140 mM are progressively inhibitory for neutral and alkaline isoenzyme from liver, muscle neutral isoenzyme is activated, 10% at 5 mM Mg2+ but inhibited at 1 mM Mg2+) [Adams 1990]; NH4+ (0.01-0.02 mM, slight activation of neutral and alkaline isoenzyme, progressive inhibition at increasing concentration) [Adams 1990]; Zn2+ (0.001-0.010 mM has no significant effect, with 0.002-0.0035 mM Zn2+, in absence of EDTA, 50% inhibition, 80% inhibition by 0.01 mM Zn2+) [Adams 1990]; AMP [Koekemoer 1994, Zhu 2001, Zhang 2000, Erion 2007, Dang 2007, Gizak 2008, Shi 2013, Rakus 2013, Ruf 2016, Bie 2015]; (3-Bromo-phenyl)-(6,7-diethoxy-quinazolin-4-yl)-amine (IC50: 0.0017 mM) [Wright 2001]; (3-Bromo-phenyl)-(6,7-dimethoxy-2-methyl-quinazolin-4-yl)-amine (IC50: 0.0045 mM) [Wright 2001]; (3-Bromo-phenyl)-(6,7-dimethoxy-quinazolin-4-yl)-amine (IC50: 0.001 mM) [Wright 2001]; (3-Bromo-phenyl)-(7-ethoxy-6-nitro-quinazolin-4-yl)-amine (IC50: 0.0039 mM) [Wright 2001]; (3-Bromo-phenyl)-[6-(2-methoxy-ethoxy)-quinazolin-4-yl]-amine (IC50: 0.0029 mM) [Wright 2001]; (3-Bromo-phenyl)-[7-methoxy-6-(2-methoxy-ethoxy)-quinazolin-4-yl]-amine (IC50: 0.0055 mM) [Wright 2001]; (3-Chloro-4-fluoro-phenyl)-(6,7-diethoxy-quinazolin-4-yl)-amine (IC50: 0.00053 mM) [Wright 2001]; (3-Chloro-phenyl)-(6,7-diethoxy-quinazolin-4-yl)-amine (IC50: 0.0016 mM) [Wright 2001]; (3-Chloro-phenyl)-(6,7-dimethoxy-quinazolin-4-yl)-amine (IC50: 0.0013 mM) [Wright 2001]; (6,7-Diethoxy-quinazolin-4-yl)-(3-ethynyl-phenyl)-amine (IC50: 0.0024 mM) [Wright 2001]; (6,7-Diethoxy-quinazolin-4-yl)-(3-fluoro-phenyl)-amine (IC50: 0.0092 mM) [Wright 2001]; (6,7-Diethoxy-quinazolin-4-yl)-(3-iodo-phenyl)-amine (IC50: 0.0021 mM) [Wright 2001]; (6,7-Dimethoxy-quinazolin-4-yl)-(3-ethynyl-phenyl)-amine (IC50: 0.0009 mM) [Wright 2001]; 4-anilinoquinazoline (low molecular weight inhibitors of enzyme that are not substrate mimics or AMP analogues) [Wright 2001]; N4-(3-Bromo-phenyl)-7-chloro-quinazoline-4,6-diamine (IC50: 0.0119 mM) [Wright 2001]
Inhibitors (-) in Homo sapiens: 2,5-dichloro-N-(5-chloro-1,3-benzoxazol-2-yl)benzenesulfonamide (50% inhibition at 0.0034 mM) [von Geldern 2006]; 2',3'-O-(2,4,6-trinitrophenyl)adenosine 5'-monophosphate (wild-type muscle enzyme, 50% inhibition at 0.00022 mM, wild-type liver enzyme, 50% inhibition at 0.0046 mM) [Rakus 2005a]; AMP (wild-type muscle enzyme, 50% inhibition at 0.0001 mM, Hill coefficient 1.78, wild-type liver enzyme, 50% inhibition at 0.0044 mM, Hill coefficient 2.08) [Rakus 2005a]; D-fructose 1,6-bisphosphate [Rakus 2005a, Rakus 2013]; 2,5-dichloro-N-(4-methyl-1,3-benzoxazol-2-yl)benzenesulfonamide [Lai 2006]; 2,5-dichloro-N-(5-chloro-1,3-benzoxazol-2-yl)benzenesulfonamide [Lai 2006]; 2,5-dichloro-N-(5-methyl-1,3-benzoxazol-2-yl)benzenesulfonamide [Lai 2006]; 2,5-dichloro-N-(6-chloro-1,3-benzoxazol-2-yl)benzenesulfonamide [Lai 2006]; 2,5-dichloro-N-(6-methoxy-1,3-benzoxazol-2-yl)benzenesulfonamide [Lai 2006]; 2,5-dichloro-N-(6-methyl-1,3-benzoxazol-2-yl)benzenesulfonamide [Lai 2006]; 2,5-dichloro-N-[5-(3-furyl)-1,3-benzoxazol-2-yl]benzenesulfonamide [Lai 2006]; 2,5-dichloro-N-[5-methoxy-7-(4-methoxypyridin-3-yl)-1,3-benzoxazol-2-yl]benzenesulfonamide [Lai 2006]; 2,5-dichloro-N-[7-(3-hydroxyphenyl)-5-methoxy-1,3-benzoxazol-2-yl]benzenesulfonamide [Lai 2006]; 2,5-dichloro-N-[7-(4-hydroxyphenyl)-5-methoxy-1,3-benzoxazol-2-yl]benzenesulfonamide [Lai 2006]; 2-bromo-N-(5-chloro-1,3-benzoxazol-2-yl)benzenesulfonamide [Lai 2006]; 3-chloro-N-(5-chloro-1,3-benzoxazol-2-yl)benzenesulfonamide [Lai 2006]; 4-tert-butyl-N-(5-chloro-1,3-benzoxazol-2-yl)benzenesulfonamide [Lai 2006]; N-(5-bromo-1,3-benzoxazol-2-yl)-2,5-dichlorobenzenesulfonamide [Lai 2006]; N-(5-chloro-1,3-benzoxazol-2-yl)-1-methyl-1H-imidazole-4-sulfonamide [Lai 2006]; N-(5-chloro-1,3-benzoxazol-2-yl)-2-(1H-imidazol-1-yl)benzenesulfonamide [Lai 2006]; N-(5-chloro-1,3-benzoxazol-2-yl)-2-cyanobenzenesulfonamide [Lai 2006]; N-(5-chloro-1,3-benzoxazol-2-yl)-3-nitrobenzenesulfonamide [Lai 2006]; N-(5-chloro-1,3-benzoxazol-2-yl)-4-(3-furyl)benzenesulfonamide [Lai 2006]; N-(5-chloro-1,3-benzoxazol-2-yl)-4-(trifluoromethoxy)benzenesulfonamide [Lai 2006]; N-(5-chloro-1,3-benzoxazol-2-yl)-4-fluorobenzenesulfonamide [Lai 2006]; N-(5-chloro-1,3-benzoxazol-2-yl)-4-methylbenzenesulfonamide [Lai 2006]; N-(5-chloro-1,3-benzoxazol-2-yl)anthracene-2-sulfonamide [Lai 2006]; N-(5-chloro-1,3-benzoxazol-2-yl)benzenesulfonamide [Lai 2006]; N-(5-chloro-1,3-benzoxazol-2-yl)biphenyl-2-sulfonamide [Lai 2006]; N-(5-chloro-1,3-benzoxazol-2-yl)biphenyl-3-sulfonamide [Lai 2006]
Inhibitors (-) in Homo sapiens: N-(5-chloro-1,3-benzoxazol-2-yl)biphenyl-4-sulfonamide [Lai 2006]; N-(5-chloro-1,3-benzoxazol-2-yl)naphthalene-2-sulfonamide [Lai 2006]; N-(5-chloro-1,3-benzoxazol-2-yl)thiophene-2-sulfonamide [Lai 2006]; N-(5-tert-butyl-1,3-benzoxazol-2-yl)-2,5-dichlorobenzenesulfonamide [Lai 2006]; N-[4-[[(5-chloro-1,3-benzoxazol-2-yl)amino]sulfonyl]phenyl]butanamide [Lai 2006]; N-[7-(3-aminophenyl)-5-methoxy-1,3-benzoxazol-2-yl]-2,5-dichlorobenzenesulfonamide [Lai 2006]; N-[7-(4-aminophenyl)-5-methoxy-1,3-benzoxazol-2-yl]-2,5-dichlorobenzenesulfonamide [Lai 2006]; N-[7-[3-(aminomethyl)phenyl]-5-methoxy-1,3-benzoxazol-2-yl]-2,5-dichlorobenzenesulfonamide [Lai 2006]; 2,5-dichloro-N-(5-chloro-1,3-benzoxazol-2-yl)benzenesulfonamide (non-competitive) [van Poelje 2007]; 2-(2-aminoethyl)-6,7-diethoxy-N-[3-(2-methyl-1,3-thiazol-4-yl)phenyl]quinazolin-4-amine (uncompetitive) [van Poelje 2007]; 2-[(3S,11aS)-3-(4-hydroxybenzyl)-1,4-dioxo-1,3,4,6,11,11a-hexahydro-2H-pyrazino[1,2-b]isoquinolin-2-yl]-N-[2-(4-hydroxyphenyl)ethyl]pentanamide (uncompetitive) [van Poelje 2007]; 3-(2-carboxyethyl)-4,6-dichloro-1H-indole-2-carboxylic acid (non-competitive) [van Poelje 2007]; diphenyl [5-[2-amino-5-(2-methylpropyl)-1,3-thiazol-4-yl]furan-2-yl]phosphonate (non-competitive) [van Poelje 2007]; ethyl (2S,6S)-4-[5-[2-amino-5-(2-methylpropyl)-1,3-thiazol-4-yl]furan-2-yl]-2,6-dimethyl-7-oxo-8-oxa-3,5-diaza-4-phosphadecan-1-oate 4-oxide [van Poelje 2007]; N,N'-bis(6,7-diethoxy-2,3-dihydro-1H-cyclopenta[b]quinolin-9-yl)pentane-1,5-diamine (uncompetitive) [van Poelje 2007]; N-(5-chloro-1,3-benzoxazol-2-yl)naphthalene-2-sulfonamide (non-competitive) [van Poelje 2007]; N-[6-(4-aminophenyl)-5-methoxy-1,3-benzoxazol-2-yl]-2,5-dichlorobenzenesulfonamide (non-competitive) [van Poelje 2007]; [(2R,3S,4R,5R)-5-[4-(aminocarbonyl)-1H-imidazol-1-yl]-3,4-dihydroxytetrahydrofuran-2-yl]methyl dihydrogen phosphate [van Poelje 2007]; [5-(2-amino-5-isobutyl-1,3-thiazol-4-yl)-2-furyl]phosphonic acid (non-competitive) [van Poelje 2007]; [2-[(6-amino-8,9-dihydro-7H-purin-8-yl)amino]ethyl]phosphonate [Erion 2007]; [2-[[6-amino-9-(2-cyclohexylethyl)-8,9-dihydro-7H-purin-8-yl]amino]ethyl]phosphonate [Erion 2007]; [3-[6-amino-9-(2-cyclohexylethyl)-8,9-dihydro-7H-purin-8-yl]propyl]phosphonate [Erion 2007]; [5-(4-amino-1-tert-butyl-2,3-dihydro-1H-benzimidazol-2-yl)-2-furyl]phosphonate [Erion 2007]; [5-(4-amino-1-tert-butyl-7-ethyl-5-fluoro-2,3-dihydro-1H-benzimidazol-2-yl)-2-furyl]phosphonate [Erion 2007]
Inhibitors (-) in Homo sapiens: [5-(6-amino-9-tert-butyl-8,9-dihydro-7H-purin-8-yl)-2-furyl]phosphonate [Erion 2007]; [5-[6-amino-9-(2,2-dimethylpropyl)-8,9-dihydro-7H-purin-8-yl]-2-furyl]phosphonate [Erion 2007]; [5-[6-amino-9-(2-cyclohexylethyl)-8,9-dihydro-7H-purin-8-yl]-2-furyl]phosphonate [Erion 2007]; [5-[6-amino-9-(2-phenylethyl)-8,9-dihydro-7H-purin-8-yl]-2-furyl]phosphonate [Erion 2007]; 2-amino-5-isobutyl-4-[2-(5-phosphono)furanyl]thiazole (poor oral bioavailability) [Dang 2007]; [5-(1,3-thiazol-4-yl)-2-furyl]phosphonic acid [Dang 2007]; [5-(2-amino-1,3-thiazol-4-yl)-2-furyl]phosphonic acid [Dang 2007]; [5-(2-amino-5-isobutyl-1,3-oxazol-4-yl)-2-furyl]phosphonic acid [Dang 2007]; [5-(2-amino-5-isobutyl-1H-imidazol-4-yl)-2-furyl]phosphonic acid [Dang 2007]; [5-(2-amino-5-phenyl-1,3-thiazol-4-yl)-2-furyl]phosphonic acid [Dang 2007]; [5-(2-amino-5-propyl-1,3-thiazol-4-yl)-2-furyl]phosphonic acid [Dang 2007]; [5-(5-isobutyl-1,3-thiazol-4-yl)-2-furyl]phosphonic acid [Dang 2007]; [5-(6-amino-3-phenylpyridin-2-yl)-2-furyl]phosphonic acid [Dang 2007]; [5-[2-amino-5-(2-methylpropyl)-1,3-selenazol-4-yl]furan-2-yl]phosphonic acid [Dang 2007]; AMP 113Tyr and 31Thr play an mportant role, each via two hydrogen bonds affecting the binding affinity of inhibitor AMP to FBPase [Mutyala 2007]; Ca2+ [Gizak 2008, Barciszewski 2016]; 2-amino-4-[2-(5-N,N'-bis((S)-1-(1-ethoxycarbonyl)ethyl)phosphonoamido)furanyl]-5-isobutylthiazole (optimization of the diamide prodrugs of phosphonic acid leads to the identification of a new diamide, the first reported orally efficacious FBPase inhibitor) [Dang 2008]; 2-amino-4-[2-(5-phosphono)furanyl]-5-ethoxycarbonylthiazole (potent FBPase inhibitor) [Dang 2008]; 2-amino-4-[2-(5-phosphono)furanyl]-5-isobutylthiazole (potent FBPase inhibitor) [Dang 2008]; 2-amino-4-[2-(5-phosphono)furanyl]-5-phenylthiazole (potent FBPase inhibitor) [Dang 2008]; 2-amino-4-[2-(5-phosphono)furanyl]-5-propylsulfanylthiazole (potent FBPase inhibitor) [Dang 2008]; 2-amino-5-methylsulfanyl-4-[2-(5-diethylphosphono)furanyl]thiazole (potent FBPase inhibitor) [Dang 2008]; (2-amino-4,5-dihydronaphtho[1,2-d][1,3]thiazol-7-yl)methyl dihydrogen phosphate [Tsukada 2009]; (2-amino-4,5-dihydronaphtho[1,2-d][1,3]thiazol-7-yl)phosphonic acid [Tsukada 2009]; (2-amino-4,5-dihydronaphtho[1,2-d][1,3]thiazol-8-yl)methyl dihydrogen phosphate [Tsukada 2009]; (2-amino-4,5-dihydronaphtho[1,2-d][1,3]thiazol-8-yl)phosphonic acid [Tsukada 2009]; (2-amino-4,5-dihydronaphtho[1,2-d][1,3]thiazol-9-yl)methyl dihydrogen phosphate [Tsukada 2009]
Inhibitors (-) in Homo sapiens: (2-amino-4,5-dihydronaphtho[1,2-d][1,3]thiazol-9-yl)phosphonic acid [Tsukada 2009]; (2-amino-5,6-dihydro-4H-benzo[6,7]cyclohepta[1,2-d][1,3]thiazol-9-yl)methyl dihydrogen phosphate [Tsukada 2009]; (2-amino-5,6-dihydro-4H-benzo[6,7]cyclohepta[1,2-d][1,3]thiazol-9-yl)phosphonic acid [Tsukada 2009]; (2-amino-8H-indeno[1,2-d][1,3]thiazol-4-yl)methyl dihydrogen phosphate [Tsukada 2009]; (2-amino-8H-indeno[1,2-d][1,3]thiazol-4-yl)phosphonic acid [Tsukada 2009]; (2-amino-8H-indeno[1,2-d][1,3]thiazol-5-yl)methyl dihydrogen phosphate [Tsukada 2009]; (2-amino-8H-indeno[1,2-d][1,3]thiazol-5-yl)phosphonic acid [Tsukada 2009]; (2-amino-8H-indeno[1,2-d][1,3]thiazol-6-yl)methyl dihydrogen phosphate [Tsukada 2009]; (2-amino-8H-indeno[1,2-d][1,3]thiazol-6-yl)phosphonic acid [Tsukada 2009]; 2-amino-4,5-dihydronaphtho[1,2-d][1,3]thiazol-7-yl dihydrogen phosphate [Tsukada 2009]; 2-amino-4,5-dihydronaphtho[1,2-d][1,3]thiazol-8-yl dihydrogen phosphate [Tsukada 2009]; 2-amino-4,5-dihydronaphtho[1,2-d][1,3]thiazol-9-yl dihydrogen phosphate [Tsukada 2009]; 2-amino-5,6-dihydro-4H-benzo[6,7]cyclohepta[1,2-d][1,3]thiazol-9-yl dihydrogen phosphate [Tsukada 2009]; 2-amino-8H-indeno[1,2-d][1,3]thiazol-4-yl dihydrogen phosphate [Tsukada 2009]; 2-amino-8H-indeno[1,2-d][1,3]thiazol-5-yl dihydrogen phosphate [Tsukada 2009]; 2-amino-8H-indeno[1,2-d][1,3]thiazol-6-yl dihydrogen phosphate [Tsukada 2009]; [(2-amino-4,5-dihydronaphtho[1,2-d][1,3]thiazol-8-yl)(difluoro)methyl]phosphonic acid [Tsukada 2009]; [(2-amino-4,5-dihydronaphtho[1,2-d][1,3]thiazol-8-yl)methyl]phosphonic acid [Tsukada 2009]; [5-[2-amino-5-(2-methylpropyl)-1,3-thiazol-4-yl]furan-2-yl]phosphonic acid [Tsukada 2009, Dang 2011]; (2E)-3-(5-bromo-4-hydroxy-2-methoxyphenyl)-1-[4-[(3-methylbut-2-en-1-yl)oxy]phenyl]prop-2-en-1-one [Hebeisen 2011]; 2-[3-methyl-5-([[6-methyl-4-(trifluoromethyl)pyridin-2-yl]carbamoyl]sulfamoyl)thiophen-2-yl]ethyl acetate [Hebeisen 2011]; 2-[5-([[6-amino-5-fluoro-4-(trifluoromethyl)pyridin-2-yl]carbamoyl]sulfamoyl)-3-methylthiophen-2-yl]ethyl acetate [Hebeisen 2011]; 3-chloro-N-[(3,5-dichlorophenyl)carbamoyl]benzenesulfonamide [Hebeisen 2011]; 5-(2-hydroxyethyl)-4-methyl-N-[[6-methyl-4-(trifluoromethyl)pyridin-2-yl]carbamoyl]thiophene-2-sulfonamide [Hebeisen 2011]; 5-(2-methoxyethyl)-4-methyl-N-([6-[(methylcarbamoyl)amino]-4-(methylsulfanyl)pyridin-2-yl]carbamoyl)thiophene-2-sulfonamide [Hebeisen 2011]; 5-(2-methoxyethyl)-4-methyl-N-[[4-(trifluoromethyl)pyridin-2-yl]carbamoyl]thiophene-2-sulfonamide [Hebeisen 2011]
Inhibitors (-) in Homo sapiens: 5-(2-methoxyethyl)-4-methyl-N-[[6-methyl-4-(trifluoromethyl)pyridin-2-yl]carbamoyl]thiophene-2-sulfonamide [Hebeisen 2011]; 5-(2-methoxyethyl)-N-([4-methoxy-6-[(methylcarbamoyl)amino]pyridin-2-yl]carbamoyl)-4-methylthiophene-2-sulfonamide [Hebeisen 2011]; inhibitor design, synthesis and molecular modeling, overview [Hebeisen 2011]; N-([4-bromo-6-[(2,2,2-trifluoroethyl)amino]pyridin-2-yl]carbamoyl)-5-(2-methoxyethyl)-4-methylthiophene-2-sulfonamide [Hebeisen 2011]; N-([4-bromo-6-[(methylcarbamoyl)amino]pyridin-2-yl]carbamoyl)-5-(2-methoxyethyl)-4-methylthiophene-2-sulfonamide [Hebeisen 2011]; N-[(5-bromo-1,3-thiazol-2-yl)carbamoyl]-3-chlorobenzenesulfonamide [Hebeisen 2011]; N-[(6-amino-4-bromopyridin-2-yl)carbamoyl]-5-(2-methoxyethyl)-4-methylthiophene-2-sulfonamide [Hebeisen 2011]; N-[(6-amino-4-methoxypyridin-2-yl)carbamoyl]-5-(2-methoxyethyl)-4-methylthiophene-2-sulfonamide [Hebeisen 2011]; N-[(6-bromo-1H-indazol-4-yl)carbamoyl]-3-chlorobenzenesulfonamide [Hebeisen 2011]; N-[(6-bromo-1H-indazol-4-yl)carbamoyl]-5-(2-methoxyethyl)-4-methylthiophene-2-sulfonamide [Hebeisen 2011]; N-[(6-bromo-1H-indol-4-yl)carbamoyl]-3-chlorobenzenesulfonamide [Hebeisen 2011]; N-[(7-bromoimidazo[1,2-a]pyridin-5-yl)carbamoyl]-5-(2-methoxyethyl)-4-methylthiophene-2-sulfonamide [Hebeisen 2011]; N-[[6-amino-4-(methylsulfanyl)pyridin-2-yl]carbamoyl]-5-(2-methoxyethyl)-4-methylthiophene-2-sulfonamide [Hebeisen 2011]; N-[[6-amino-4-(trifluoromethyl)pyridin-2-yl]carbamoyl]-5-(2-methoxyethyl)-4-methylthiophene-2-sulfonamide [Hebeisen 2011]; N-[[6-amino-5-fluoro-4-(trifluoromethyl)pyridin-2-yl]carbamoyl]-5-(2-hydroxyethyl)-4-methylthiophene-2-sulfonamide [Hebeisen 2011]; N-[[6-amino-5-fluoro-4-(trifluoromethyl)pyridin-2-yl]carbamoyl]-5-(2-methoxyethyl)-4-methylthiophene-2-sulfonamide [Hebeisen 2011]; (5-[4-amino-7-[3-(dimethylamino)propyl]-5-fluoro-1-(2-methylpropyl)-1H-benzimidazol-2-yl]furan-2-yl)phosphonic acid [Dang 2010]; diethyl (5-[4-amino-1-[(1R,2R)-bicyclo[2.2.1]hept-2-ylamino]-1H-benzimidazol-2-yl]furan-2-yl)phosphonate [Dang 2010]; diethyl (5-[4-amino-1-[3-(thiophen-3-ylmethyl)benzyl]-1H-benzimidazol-2-yl]furan-2-yl)phosphonate [Dang 2010]; diethyl (5-[4-amino-1-[4-(furan-3-ylmethyl)benzyl]-1H-benzimidazol-2-yl]furan-2-yl)phosphonate [Dang 2010]; diethyl (5-[4-amino-1-[4-(trifluoromethyl)benzyl]-1H-benzimidazol-2-yl]furan-2-yl)phosphonate [Dang 2010]; diethyl [5-(4-amino-1-benzyl-1H-benzimidazol-2-yl)furan-2-yl]phosphonate [Dang 2010]; diethyl [5-(4-amino-1-ethyl-1H-benzimidazol-2-yl)furan-2-yl]phosphonate [Dang 2010]
Inhibitors (-) in Homo sapiens: diethyl [5-(4-amino-1-methyl-1H-benzimidazol-2-yl)furan-2-yl]phosphonate [Dang 2010]; diethyl [5-(4-amino-1-propyl-1H-benzimidazol-2-yl)furan-2-yl]phosphonate [Dang 2010]; diethyl [5-[4-amino-1-(2-methylpropyl)-1H-benzimidazol-2-yl]furan-2-yl]phosphonate [Dang 2010]; diethyl [5-[4-amino-1-(3-hydroxybenzyl)-1H-benzimidazol-2-yl]furan-2-yl]phosphonate [Dang 2010]; diethyl [5-[4-amino-1-(4-tert-butylbenzyl)-1H-benzimidazol-2-yl]furan-2-yl]phosphonate [Dang 2010]; diethyl [5-[4-amino-1-(biphenyl-4-ylmethyl)-1H-benzimidazol-2-yl]furan-2-yl]phosphonate [Dang 2010]; diethyl [5-[4-amino-1-(cyclobutylmethyl)-1H-benzimidazol-2-yl]furan-2-yl]phosphonate [Dang 2010]; diethyl [5-[4-amino-1-(cycloheptylmethyl)-1H-benzimidazol-2-yl]furan-2-yl]phosphonate [Dang 2010]; diethyl [5-[4-amino-1-(cyclohexylmethyl)-1H-benzimidazol-2-yl]furan-2-yl]phosphonate [Dang 2010]; diethyl [5-[4-amino-1-(cyclopentylmethyl)-1H-benzimidazol-2-yl]furan-2-yl]phosphonate [Dang 2010]; diethyl [5-[4-amino-1-(cyclopropylmethyl)-1H-benzimidazol-2-yl]furan-2-yl]phosphonate [Dang 2010]; design, synthesis, and structure-activity relationship of a series of phosphonic acid containing benzimidazoles that function as fructose-1,6-bisphosphatase inhibitors and AMP mimics [Dang 2010]; [5-(4-amino-5-bromo-1-cyclopropyl-1H-benzimidazol-2-yl)furan-2-yl]phosphonic acid [Dang 2010]; [5-[4-amino-1-(2-ethylbutyl)-5-fluoro-1H-benzimidazol-2-yl]furan-2-yl]phosphonic acid [Dang 2010]; [5-[4-amino-5,7-dibromo-1-(2-methylpropyl)-1H-benzimidazol-2-yl]furan-2-yl]phosphonic acid [Dang 2010]; [5-[4-amino-5,7-dichloro-1-(2-methylpropyl)-1H-benzimidazol-2-yl]furan-2-yl]phosphonic acid [Dang 2010]; [5-[4-amino-5-bromo-1-(2-methylpropyl)-1H-benzimidazol-2-yl]furan-2-yl]phosphonic acid [Dang 2010]; [5-[4-amino-5-bromo-6,7-dichloro-1-(2-methylpropyl)-1H-benzimidazol-2-yl]furan-2-yl]phosphonic acid [Dang 2010]; [5-[4-amino-5-chloro-1-(2-methylpropyl)-1H-benzimidazol-2-yl]furan-2-yl]phosphonic acid [Dang 2010]; [5-[4-amino-5-ethyl-1-(2-methylpropyl)-1H-benzimidazol-2-yl]furan-2-yl]phosphonic acid [Dang 2010]; [5-[4-amino-5-fluoro-1-(2-methylpropyl)-1H-benzimidazol-2-yl]furan-2-yl]phosphonic acid [Dang 2010]; [5-[4-amino-5-fluoro-1-(2-methylpropyl)-7-phenyl-1H-benzimidazol-2-yl]furan-2-yl]phosphonic acid [Dang 2010]; [5-[4-amino-5-fluoro-1-(2-methylpropyl)-7-propyl-1H-benzimidazol-2-yl]furan-2-yl]phosphonic acid [Dang 2010]; [5-[4-amino-5-fluoro-1-(pentan-3-yl)-1H-benzimidazol-2-yl]furan-2-yl]phosphonic acid [Dang 2010]
Inhibitors (-) in Homo sapiens: [5-[4-amino-5-fluoro-7-(2-methoxyethyl)-1-(2-methylpropyl)-1H-benzimidazol-2-yl]furan-2-yl]phosphonic acid [Dang 2010]; [5-[4-amino-5-fluoro-7-(3-methylbutyl)-1-(2-methylpropyl)-1H-benzimidazol-2-yl]furan-2-yl]phosphonic acid [Dang 2010]; [5-[4-amino-5-fluoro-7-(4-fluorophenyl)-1-(2-methylpropyl)-1H-benzimidazol-2-yl]furan-2-yl]phosphonic acid [Dang 2010]; [5-[4-amino-5-hydroxy-1-(2-methylpropyl)-1H-benzimidazol-2-yl]furan-2-yl]phosphonic acid [Dang 2010]; [5-[4-amino-5-methoxy-1-(2-methylpropyl)-1H-benzimidazol-2-yl]furan-2-yl]phosphonic acid [Dang 2010]; [5-[4-amino-6-chloro-5-fluoro-1-(2-methylpropyl)-1H-benzimidazol-2-yl]furan-2-yl]phosphonic acid [Dang 2010]; [5-[4-amino-7-(3,3-dimethylbutyl)-5-fluoro-1-(2-methylpropyl)-1H-benzimidazol-2-yl]furan-2-yl]phosphonic acid [Dang 2010]; [5-[4-amino-7-(4-chlorophenyl)-5-fluoro-1-(2-methylpropyl)-1H-benzimidazol-2-yl]furan-2-yl]phosphonic acid [Dang 2010]; [5-[4-amino-7-(6-chlorohexyl)-5-fluoro-1-(2-methylpropyl)-1H-benzimidazol-2-yl]furan-2-yl]phosphonic acid [Dang 2010]; [5-[4-amino-7-bromo-1-(2-methylpropyl)-1H-benzimidazol-2-yl]furan-2-yl]phosphonic acid [Dang 2010]; [5-[4-amino-7-bromo-5-fluoro-1-(2-methylpropyl)-1H-benzimidazol-2-yl]furan-2-yl]phosphonic acid [Dang 2010]; [5-[4-amino-7-chloro-1-(2-methylpropyl)-1H-benzimidazol-2-yl]furan-2-yl]phosphonic acid [Dang 2010]; [5-[4-amino-7-chloro-5-fluoro-1-(2-methylpropyl)-1H-benzimidazol-2-yl]furan-2-yl]phosphonic acid [Dang 2010]; [5-[4-amino-7-cyclopropyl-5-fluoro-1-(2-methylpropyl)-1H-benzimidazol-2-yl]furan-2-yl]phosphonic acid [Dang 2010]; [5-[4-amino-7-ethenyl-5-fluoro-1-(2-methylpropyl)-1H-benzimidazol-2-yl]furan-2-yl]phosphonic acid [Dang 2010]; [5-[4-amino-7-ethyl-5-fluoro-1-(2-methylpropyl)-1H-benzimidazol-2-yl]furan-2-yl]phosphonic acid [Dang 2010]; (5-[2-amino-5-[(propylsulfanyl)carbonyl]-1,3-thiazol-4-yl]furan-2-yl)phosphonic acid [Dang 2011]; 2-(2-thienyl)-5-isobutyl-4-[2-(5-phosphono)furanyl]thiazole [Dang 2011]; 2-(3-pyridyl)-5-isobutyl-4-[2-(5-phosphono)furanyl]thiazole [Dang 2011]; 2-acetamido-5-isobutyl-4-[2-(5-phosphono)furanyl]thiazole [Dang 2011]; 2-amino-4-[1-(3-phosphono)phenyl]thiazole [Dang 2011]; 2-amino-4-[2-(5-(1-(3-bromophenyl)-1,3-propyl)phosphono)-furanyl]-5-isobutyl-thiazole [Dang 2011]; 2-amino-4-[2-(5-(O-phenyl)-(N-((S)-1-ethoxycarbonyl)ethyl)-phosphonamido)-furanyl]-5-isobutylthiazole [Dang 2011]; 2-amino-4-[2-(5-bis(p-acetoxybenzyl)phosphono)furanyl]-5-isobutylthiazole [Dang 2011]; 2-amino-4-[2-(5-diphenylphosphono)furanyl]-5-isobutylthiazole [Dang 2011]

References:
[Dzugaj 1980] Dzugaj, A.; Kochman, M. Purification of human liver fructose-1,6-bisphosphatase (1980), Biochim. Biophys. Acta, 614, 407-412.
[Skalecki 1999] Skalecki, K.; Rakus, D.; Wisniewski, J.R.; Kolodziej, J.; Dzugaj, A. cDNA sequence and kinetic properties of human lung fructose(1,6)bisphosphatase (1999), Arch. Biochem. Biophys., 365, 1-9.
[Iversen 1997] Iversen, L.F.; Brzozowski, M.; Hastrup, S.; Hubbard, R.; Kastrup, J.S.; Larsen, I.K.; Naerum, L.; Norskov-Lauridsen, L.; Rasmussen, P.B.; Thim, L.; Wiberg, F.C.; Lundgren, K. Characterization of the allosteric binding pocket of human liver fructose-1,6-bisphosphatase by protein crystallography and inhibitor activity studies (1997), Protein Sci., 6, 971-982.
[Skalecki 1995] Skalecki, K.; Mularczyk, W.; Dzugaj, A. Kinetic properties of D-fructose-1,6-bisphosphate 1-phosphohydrolase isolated from human muscle (1995), Biochem. J., 310, 1029-1035.
[Adams 1990] Adams, A.; Redden, C.; Menahem, S. Characterization of human fructose 1,6-bisphosphatase in control and deficient tissues (1990), J. Inherit. Metab. Dis., 13, 829-848.
[Koekemoer 1994] Koekemoer, T.C.; Stanton, L.A.; Oelofsen, W. Kinetic properties of ovine adipose tissue fructose-1,6-bisphosphatase (1994), Comp. Biochem. Physiol. B, 109, 443-450.
[Zhu 2001] Zhu, D.W.; Xu, G.J.; Rehse, P.H.; Shi, R.; Zhao, F.K.; Lin, S.X. Crystallization and preliminary crystallographic data of fructose-1,6-bisphosphatase from human muscle (2001), Acta Crystallogr. Sect. D, 57, 847-849.
[Zhang 2000] Zhang, F.W.; Zhao, F.K.; Xu, G.J. Molecular cloning, expression and purification of muscle fructose-1,6-bisphosphatase from Zaocys dhumnades: the role of the N-terminal sequence in AMP activation at alkaline pH (2000), Biol. Chem., 381, 561-566.
[Wright 2001] Wright, S.W.; Hageman, D.L.; McClure, L.D.; Carlo, A.A.; Treadway, J.L.; Mathiowetz, A.M.; Withka, J.M.; Bauer, P.H. Allosteric inhibition of fructose-1,6-bisphosphatase by anilinoquinazolines (2001), Bioorg. Med. Chem. Lett., 11, 17-21.
[Rakus 2000] Rakus, D.; Skalecki, K.; Dzugaj, A. Kinetic properties of pig (Sus scrofa domestica) and bovine (Bos taurus) D-fructose-1,6-bisphosphate 1-phosphohydrolase (F1,6BPase): liver-like isozymes in mammalian lung tissue (2000), Comp. Biochem. Physiol. B, 127, 123-134.
[Gizak 2001] Gizak, A.; Rakus, D.; Kolodziej, J.; Zabel, M.; Ogorzalek, A.; Dzugaj, A. Human lung fructose-1,6-bisphosphatase is localized in pneumocytes II (2001), Histol. Histopathol., 16, 53-55.
[Gizak 2003] Gizak, A.; Rakus, D.; Dzugaj, A. Immunohistochemical localization of human fructose-1,6-bisphosphatase in subcellular structures of myocytes (2003), Histol. Histopathol., 18, 135-142.
[von Geldern 2006] von Geldern, T.W.; Lai, C.; Gum, R.J.; Daly, M.; Sun, C.; Fry, E.H.; Abad-Zapatero, C. Benzoxazole benzenesulfonamides are novel allosteric inhibitors of fructose-1,6-bisphosphatase with a distinct binding mode (2006), Bioorg. Med. Chem. Lett., 16, 1811-1815.
[Muindi 2006] Muindi, J.R.; Peng, Y.; Wilson, J.W.; Johnson, C.S.; Branch, R.A.; Trump, D.L. Monocyte fructose 1,6-bisphosphatase and cytidine deaminase enzyme activities: potential pharmacodynamic measures of calcitriol effects in cancer patients (2006), Cancer Chemother. Pharmacol., 59, 97-104.
[Rakus 2005a] Rakus, D.; Maciaszczyk, E.; Wawrzycka, D.; Ulaszewski, S.; Eschrich, K.; Dzugaj, A. The origin of the high sensitivity of muscle fructose 1,6-bisphosphatase towards AMP (2005), FEBS Lett., 579, 5577-5581.
[Yanez 2005] Yanez, A.J.; Bertinat, R.; Spichiger, C.; Carcamo, J.G.; de Los Angeles Garcia, M.; Concha, II; Nualart, F.; Slebe, J.C. Novel expression of liver FBPase in Langerhans islets of human and rat pancreas (2005), J. Cell. Physiol., 205, 19-24.
[Cazalis 2004] Cazalis, R.; Chueca, A.; Sahrawy, M.; Lopez-Gorge, J. Construction of chimeric cytosolic fructose-1,6-bisphosphatases by insertion of a chloroplastic redox regulatory cluster (2004), J. Physiol. Biochem., 60, 7-22.
[Lai 2006] Lai, C.; Gum, R.J.; Daly, M.; Fry, E.H.; Hutchins, C.; Abad-Zapatero, C.; von Geldern, T.W. Benzoxazole benzenesulfonamides as allosteric inhibitors of fructose-1,6-bisphosphatase (2006), Bioorg. Med. Chem. Lett., 16, 1807-1810.
[Sybirna 2006] Sybirna, N.; Dziewulska-Szwajkowska, D.; Barska, M.; Dzugaj, A. Mononuclear and polymorphonuclear leukocytes show increased fructose-1,6-bisphosphatase activity in patients with type 1 diabetes mellitus (2006), Cell Biol. Int., 30, 624-630.
[van Poelje 2007] van Poelje, P.D.; Dang, Q.; Erion, M.D. Discovery of fructose-1,6-bisphosphatase inhibitors for the treatment of type 2 diabetes (2007), Curr. Opin. Drug Discov. Devel., 10, 430-437.
[Lamont 2006] Lamont, B.J.; Visinoni, S.; Fam, B.C.; Kebede, M.; Weinrich, B.; Papapostolou, S.; Massinet, H.; Proietto, J.; Favaloro, J.; Andrikopoulos, S. Expression of human fructose-1,6-bisphosphatase in the liver of transgenic mice results in increased glycerol gluconeogenesis (2006), Endocrinology, 147, 2764-2772.
[Erion 2007] Erion, M.D.; Dang, Q.; Reddy, M.R.; Kasibhatla, S.R.; Huang, J.; Lipscomb, W.N.; van Poelje, P.D. Structure-guided design of AMP mimics that inhibit fructose-1,6-bisphosphatase with high affinity and specificity (2007), J. Am. Chem. Soc., 129, 15480-15490.
[Dang 2007] Dang, Q.; Kasibhatla, S.R.; Reddy, K.R.; Jiang, T.; Reddy, M.R.; Potter, S.C.; Fujitaki, J.M.; van Poelje, P.D.; Huang, J.; Lipscomb, W.N.; Erion, M.D. Discovery of potent and specific fructose-1,6-bisphosphatase inhibitors and a series of orally-bioavailable phosphoramidase-sensitive prodrugs for the treatment of type 2 diabetes (2007), J. Am. Chem. Soc., 129, 15491-15502.
[Mutyala 2007] Mutyala, R.; Reddy, R.N.; Sumakanth, M.; Reddanna, P.; Reddy, M.R. Calculation of relative binding affinities of fructose 1,6-bisphosphatase mutants with adenosine monophosphate using free energy perturbation method (2007), J. Comput. Chem., 28, 932-937.
[Gizak 2008] Gizak, A.; Maciaszczyk, E.; Dzugaj, A.; Eschrich, K.; Rakus, D. Evolutionary conserved N-terminal region of human muscle fructose 1,6-bisphosphatase regulates its activity and the interaction with aldolase (2008), Proteins, 72, 209-216.
[Visinoni 2008] Visinoni, S.; Fam, B.C.; Blair, A.; Rantzau, C.; Lamont, B.J.; Bouwman, R.; Watt, M.J.; Proietto, J.; Favaloro, J.M.; Andrikopoulos, S. Increased glucose production in mice overexpressing human fructose-1,6-bisphosphatase in the liver (2008), Am. J. Physiol. Endocrinol. Metab., 295, E1132-E1141.
[Bigl 2008] Bigl, M.; Jandrig, B.; Horn, L.C.; Eschrich, K. Aberrant methylation of human L- and M-fructose 1,6-bisphosphatase genes in cancer (2008), Biochem. Biophys. Res. Commun., 377, 720-724.
[Kepka 2008] Kepka, A.; Dariusz Szajda, S.; Stypu?kowska, A.; Waszkiewicz, N.; Jankowska, A.; Chojnowska, S.; Zwierz, K. Urinary fructose-1,6-bisphosphatase activity as a marker of the damage to the renal proximal tubules in children with idiopathic nephrotic syndrome (2008), Clin. Chem. Lab. Med., 46, 831-835.
[Kebede 2008] Kebede, M.; Favaloro, J.; Gunton, J.E.; Laybutt, D.R.; Shaw, M.; Wong, N.; Fam, B.C.; Aston-Mourney, K.; Rantzau, C.; Zulli, A.; Proietto, J.; Andrikopoulos, S. Fructose-1,6-bisphosphatase overexpression in pancreatic beta-cells results in reduced insulin secretion: a new mechanism for fat-induced impairment of beta-cell function (2008), Diabetes, 57, 1887-1895.
[Dang 2008] Dang, Q.; Kasibhatla, S.R.; Jiang, T.; Fan, K.; Liu, Y.; Taplin, F.; Schulz, W.; Cashion, D.K.; Reddy, K.R.; van Poelje, P.D.; Fujitaki, J.M.; Potter, S.C.; Erion, M.D. Discovery of phosphonic diamide prodrugs and their use for the oral delivery of a series of fructose 1,6-bisphosphatase inhibitors (2008), J. Med. Chem., 51, 4331-4339.
[Tsukada 2009] Tsukada, T.; Takahashi, M.; Takemoto, T.; Kanno, O.; Yamane, T.; Kawamura, S.; Nishi, T. Synthesis, SAR, and X-ray structure of tricyclic compounds as potent FBPase inhibitors (2009), Bioorg. Med. Chem. Lett., 19, 5909-5912.
[Gizak 2009] Gizak, A.; Maciaszczyk-Dziubinska, E.; Jurowicz, M.; Rakus, D. Muscle FBPase is targeted to nucleus by its 203KKKGK207 sequence (2009), Proteins, 77, 262-267.
[Hebeisen 2011] Hebeisen, P.; Haap, W.; Kuhn, B.; Mohr, P.; Wessel, H.P.; Zutter, U.; Kirchner, S.; Ruf, A.; Benz, J.; Joseph, C.; Alvarez-Sanchez, R.; Gubler, M.; Schott, B.; Benardeau, A.; Tozzo, E.; Kitas, E. Orally active aminopyridines as inhibitors of tetrameric fructose-1,6-bisphosphatase (2011), Bioorg. Med. Chem. Lett., 21, 3237-3242.
[Dang 2010] Dang, Q.; Kasibhatla, S.R.; Xiao, W.; Liu, Y.; Dare, J.; Taplin, F.; Reddy, K.R.; Scarlato, G.R.; Gibson, T.; van Poelje, P.D.; Potter, S.C.; Erion, M.D. Fructose-1,6-bisphosphatase Inhibitors. 2. Design, synthesis, and structure-activity relationship of a series of phosphonic acid containing benzimidazoles that function as 5-adenosinemonophosphate (AMP) mimics (2010), J. Med. Chem., 53, 441-451.
[Dang 2011] Dang, Q.; Liu, Y.; Cashion, D.K.; Kasibhatla, S.R.; Jiang, T.; Taplin, F.; Jacintho, J.D.; Li, H.; Sun, Z.; Fan, Y.; Dare, J.; Tian, F.; Li, W.; Gibson, T.; Lemus, R.; van Poelje, P.D.; Potter, S.C.; Erion, M.D. Discovery of a series of phosphonic Acid-containing thiazoles and orally bioavailable diamide prodrugs that lower glucose in diabetic animals through inhibition of fructose-1,6-bisphosphatase (2011), J. Med. Chem., 54, 153-165.
[Bie 2014] Bie, J.; Liu, S.; Zhou, J.; Xu, B.; Shen, Z. Design, synthesis and biological evaluation of 7-nitro-1H-indole-2-carboxylic acid derivatives as allosteric inhibitors of fructose-1,6-bisphosphatase (2014), Bioorg. Med. Chem., 22, 1850-1862.
[Visinoni 2012] Visinoni, S.; Khalid, N.F.; Joannides, C.N.; Shulkes, A.; Yim, M.; Whitehead, J.; Tiganis, T.; Lamont, B.J.; Favaloro, J.M.; Proietto, J.; Andrikopoulos, S.; Fam, B.C. The role of liver fructose-1,6-bisphosphatase in regulating appetite and adiposity (2012), Diabetes, 61, 1122-1132.
[Liao 2014] Liao, B.R.; He, H.B.; Yang, L.L.; Gao, L.X.; Chang, L.; Tang, J.; Li, J.Y.; Li, J.; Yang, F. Synthesis and structure-activity relationship of non-phosphorus-based fructose-1,6-bisphosphatase inhibitors: 2,5-diphenyl-1,3,4-oxadiazoles (2014), Eur. J. Med. Chem., 83, 15-25.
[Pirog 2014] Pirog, M.; Gizak, A.; Rakus, D. Changes in quaternary structure of muscle fructose-1,6-bisphosphatase regulate affinity of the enzyme to mitochondria (2014), Int. J. Biochem. Cell Biol., 48, 55-59.
[Li 2014] Li, B.; Qiu, B.; Lee, D.S.; Walton, Z.E.; Ochocki, J.D.; Mathew, L.K.; Mancuso, A.; Gade, T.P.; Keith, B.; Nissim, I.; Simon, M.C. Fructose-1,6-bisphosphatase opposes renal carcinoma progression (2014), Nature, 513, 251-255.
[Shi 2013] Shi, R.; Chen, Z.Y.; Zhu, D.W.; Li, C.; Shan, Y.; Xu, G.; Lin, S.X. Crystal structures of human muscle fructose-1,6-bisphosphatase: novel quaternary states, enhanced AMP affinity, and allosteric signal transmission pathway (2013), PLoS ONE, 8, e71242.
[Rakus 2013] Rakus, D.; Gizak, A.; Kasprzak, A.A.; Zarzycki, M.; Maciaszczyk-Dziubinska, E.; Dzugaj, A. The mechanism of calcium-induced inhibition of muscle fructose 1,6-bisphosphatase and destabilization of glyconeogenic complex (2013), PLoS ONE, 8, e76669.
[Ruf 2016] Ruf, A.; Tetaz, T.; Schott, B.; Joseph, C.; Rudolph, M. Quadruple space-group ambiguity owing to rotational and translational noncrystallographic symmetry in human liver fructose-1,6-bisphosphatase (2016), Acta Crystallogr. Sect. D, 72, 1212-1224 .
[Barciszewski 2016] Barciszewski, J.; Wisniewski, J.; Kolodziejczyk, R.; Jaskolski, M.; Rakus, D.; Dzugaj, A. T-to-R switch of muscle fructose-1,6-bisphosphatase involves fundamental changes of secondary and quaternary structure (2016), Acta Crystallogr. Sect. D, 72, 536-550 .
[Li 2016] Li, K.; Ying, M.; Feng, D.; Du, J.; Chen, S.; Dan, B.; Wang, C.; Wang, Y. Fructose-1,6-bisphosphatase is a novel regulator of Wnt/beta-catenin pathway in breast cancer (2016), Biomed. Pharmacother., 84, 1144-1149 .
[Topaz 2019a] Topaz, G.R.; Epiter-Smith, V.; Robolo, C.; Emad, M.; Ford, V.; Daley, J.; Byron, J.; Stieglitz, K.A. Characterization of recombinant fructose 1,6-bisphosphatase (FBPase) gene mutations evidence of inhibition/activation of FBPase protein by gene mutation (2019), Biosci. Rep., 39, BSR20180960.
[Bie 2015] Bie, J.; Liu, S.; Li, Z.; Mu, Y.; Xu, B.; Shen, Z. Discovery of novel indole derivatives as allosteric inhibitors of fructose-1,6-bisphosphatase (2015), Eur. J. Med. Chem., 90, 394-405 .
[Han 2016] Han, X.; Huang, Y.; Zhang, R.; Xiao, S.; Zhu, S.; Qin, N.; Hong, Z.; Wei, L.; Feng, J.; Ren, Y.; Feng, L.; Wan, J. New insight into the binding modes of TNP-AMP to human liver fructose-1,6-bisphosphatase (2016), Spectrochim. Acta A. Mol. Biomol. Spectrosc., 165, 155-160 .